DPCD (Homo sapiens): relations recorded in Comparative Toxicogenomics Database
Pathway Commons computed the links between genes from records about chemicals. Many just mean that two genes share a chemical or a treatment in the cited papers.

DPCD has its state changed by AQP7 [PMID 11972053, 32406909]; AQP9 [PMID 11972053, 19341753, 32406909]; AS3MT [PMID 28537708, 32406909]; CTSL [PMID 23968587, 32406909]; GSTO1 [PMID 16930657, 32406909]; PNP [PMID 12928150, 19248796, 32406909]; SLCO1B1 [PMID 16479312, 32406909].
DPCD is affected by Lactic Acid [PMID 30851411]; arsenite(3-) [PMID 32406909]; atrazine [PMID 22378314]; benzo[e]pyrene [PMID 30157460]; bisphenol A [PMID 21786754, 25181051, 30903817]; copper(II) sulfate [PMID 19549813]; cyclosporin A [PMID 20106945, 25562108]; doxorubicin [PMID 29803840]; ivermectin [PMID 32959892]; ketoconazole [PMID 36621641]; methapyrilene [PMID 30157460]; methyl methanesulfonate [PMID 23649840]; methylmercury chloride [PMID 28001369]; perfluorooctanoic acid [PMID 36326898]; temozolomide [PMID 31758290]; urethane [PMID 28818685]; valproic acid [PMID 23179753, 24935251, 25979313, 28001369, 29154799].
DPCD is in a complex with G3BP1.